HC Blue No. 2
Mus musculus, Comparative Toxicogenomics Database, MeSH C053869

Effects on cell and tissue processes:
- HC Blue No. 2 results in increased replication-born double-strand break repair via sister chromatid exchange, in Hepatocytes (PMID 2361189)
